Events in order:
1. Molecular initiating event: Activation, PPARα [molecular level]
2. Key event: Decreased, cholesterol [tissue level]
3. Key event: Decreased,  plasma 11-ketotestosterone level [tissue level]
4. Key event: Impaired, Spermatogenesis [organ level]
5. Adverse outcome: Decreased, Viable Offspring [individual level]
6. Adverse outcome: Decrease, Population growth rate [population level]

Causal links:
- Activation, PPARα -> Decreased, cholesterol (adjacent, evidence high, quantitative understanding low)
- Decreased, cholesterol -> Decreased,  plasma 11-ketotestosterone level (adjacent, evidence high, quantitative understanding low)
- Decreased,  plasma 11-ketotestosterone level -> Impaired, Spermatogenesis (adjacent, evidence high, quantitative understanding low)
- Impaired, Spermatogenesis -> Decreased, Viable Offspring (adjacent, evidence moderate, quantitative understanding low)
- Decreased, Viable Offspring -> Decrease, Population growth rate (adjacent, evidence moderate, quantitative understanding low)

Prototypical stressors: Clofibrate (CAS 637-07-0); Gemfibrozil (CAS 25812-30-0); Fenofibrate (CAS 49562-28-9)

Taxa (evidence): teleost fish (high)
Life stages: Adult (high)
Sex: Male (high)

Name: PPARalpha Agonism Leading to Decreased Viable Offspring via Decreased 11-Ketotestosterone
Adverse outcome pathway 323, AOP-Wiki. Short name: PPARa Agonism Impairs Fish Reproduction

Abstract:
This adverse outcome pathway details the linkage from peroxisome proliferator-activated receptor alpha (PPARα) activation to the adverse effects of decreased viable offspring and decrease in population growth rate in fish. PPARα is a ligand-activated nuclear receptor that, after forming a heterodimer with retinoid X receptor (RXR), promotes transcription of many genes including those involved in fatty acid β-oxidation and cholesterol metabolism. Synthetic ligands have been designed as pharmaceuticals to target PPARα for treatment of human metabolic diseases. Exposure to these pharmaceuticals or other contaminants in environment can disrupt metabolic processes in fish, including the activation of PPARα. In fish, this can lead to decreased cholesterol which in turn causes a decrease in reproductive hormones, notably 11-ketotestosterone (11-KT). A decrease in reproductive hormones impairs the fish’s ability to reproduce. Described here is the pathway in which decreased 11-KT impairs inducement of spermatogenesis and sperm production which results in a reduced number of viable offspring. This can lead to impacts on population growth rate due to the decreased number of viable offspring resulting in a decline in recruitment and contribution of offspring to the next generation.

Background:
This AOP was developed to address one potential effect of per- and polyfluoroalkyl substances (PFAS) on fish. Through review of the human health and in vitro toxicity data on conserved pathways and molecular targets for PFAS disruption, activation of PPARα was identified as a potential target of several PFAS which could result in altered lipid metabolism. This AOP focused primarily on teleost fish using experimental data from prototypical stressors, along with knock-out and genetic mutation experiments, for evidence of causality and essentiality for existing and newly developed KEs and KERs.

Development strategy:
Biologists under the guidance of experts in the field developed this AOP with a KER by KER approach. This collaborative effort included dividing the KERs for investigation and evaluation, with regular team meetings to review findings with leaders in AOP development and fish toxicity testing (Dr. Daniel Villeneuve, Dr. Gerald Ankley, Kathleen Jensen). Systematic approaches were incorporated into the methods for identification and review of relevant studies for increased transparency and reproducibility. Literature reviews for fibrates (synthetic ligands for PPARα) were conducted to develop and support the early KERs (PPARα activation through impaired spermatogenesis) whereas the intermediate KERs were supported with empirical evidence from published fish literature on prototypical stressors and hormones that disrupt the endocrine system. Additional sources were reviewed and incorporated based on citation tracing and expert knowledge. The resulting concordance tables and key supporting papers underwent a secondary quality assurance review by a team member (Kathleen Jensen) with extensive experience in fish toxicity testing and endocrinology.
All of the KERs were newly developed for this AOP, using an existing MIE (Activation, PPARα), one existing KE (Decreased, cholesterol), and novel KEs for the remaining steps through the organism level adverse outcome (Decreased, viable offspring). The population level adverse outcome (Decrease, population growth rate) was already relevant for this AOP and did not need to be updated.

Evidence for chemical initiation (Activation, PPARα):
Fibrates are ligands of PPARα (Staels et al. 1998).
Phthalates
MHEP (CAS 4376-20-9) directly binds in vitro to PPARα (Lapinskas et al. 2005) and activates this receptor in transactivation assays PPARα (Lapinskas et al. 2005), (Maloney and Waxman 1999), (Hurst and Waxman 2003), (Bility et al. 2004), (Lampen, Zimnik, and Nau 2003), (Venkata et al. 2006) ]. DEHP (CAS 117-81-7) has not been found to bind and activate PPARα (Lapinskas et al. 2005), (Maloney and Waxman 1999). However, the recent studies shown activation of PPARα (ToxCastTM Data).
Notably, PPARα are responsive to DEHP in vitro as they are translocated to the nucleus (in primary Sertoli cells) (Dufour et al. 2003), (Bhattacharya et al. 2005). Expression of PPARα [mRNA and protein] has been reported to be also modulated by phthtalates: (to be up-regulated in vivo upon DEHP treatment (Xu et al. 2010) and down-regulated by Diisobutyl phthalate (DiBP) (Boberg et al. 2008)).
Perfluorooctanoic Acid (PFOA) is known to activate PPARα (Vanden Heuvel et al. 2006).
Organotin
Tributyltin (TBT) activates all three heterodimers of PPAR with RXR, primarily through its interaction with RXR (le Maire et al. 2009)

Regulatory relevance (Decrease, Population growth rate):
Maintenance of sustainable fish and wildlife populations (i.e., adequate to ensure long-term delivery of valued ecosystem services) is a widely accepted regulatory goal upon which risk assessments and risk management decisions are based.

Domain of applicability:
The empirical evidence suggests that this AOP is applicable to adult, reproductively mature, male teleost fish.
Life Stage
The life stage applicable to this AOP is adult, reproductively mature organisms.
Sex
The process of spermatogenesis occurs in reproductively mature males. Therefore, this AOP is only applicable to males.
Taxonomic
This AOP is considered most relevant for teleost fish. Most of the experimental evidence compiled for this AOP is from teleost fish, for which 11-KT is the dominant androgen. However, PPARs including PPARα are highly conserved across humans, rodents, and fish. An evaluation of protein sequence conservation via SeqAPASS (https://seqapass.epa.gov/seqapass/) predicted similarity in cross-species susceptibility to PPARα agonists among humans, zebrafish, medaka, and other fish species. Thus, PPARα agonism and downstream effects on cholesterol, hormone production (not limited to 11-KT), spermatogenesis (a highly conserved biological process), and production of offspring could have more broad taxonomic relevance.

Essentiality of the key events:
Essentiality of most of key events in this AOP is supported with experimental exposures with prototypical stressors that demonstrate modification of a more upstream KE associated with a corresponding change in downstream KE(s). Several of the key events have further support for essentiality with knock-out and genetic mutations experiments as well as rescue studies. Key studies are listed below.
Although it is challenging to directly measure PPARα activation in fish in vivo studies, there are multiple studies that have shown that fish exposed to fibrates (and thus assumed activation of PPARα) have decreased cholesterol. This relationship has been demonstrated in a variety of fish species [fathead minnow (Runnalls et al., 2007), grass carp (Du et al., 2008; Guo et al., 2015), Nile tilapia (Ning et al., 2017), rainbow trout (Prindiville et al., 2011), medaka (Lee et al., 2019), zebrafish (AL-Habsi et al., 2016; Velasco-Santamaria et al., 2011; Fraz et al., 2018), turbot (Urbatzka et al., 2015)], with temporal and dose concordance in one study (Velasco-Santamaria et al., 2011).
The process of steroid hormone biosynthesis is well understood, and cholesterol is the precursor for all steroid hormones, including 11-KT. The relationship between decreased cholesterol and decreased 11-KT is well-established. There are several experimental exposure studies that showed decreased 11-KT associated with decreased cholesterol with dose and temporal concordance (Lee et al., 2019; Velasco-Santamaria et al., 2011). The essentiality of cholesterol for production of 11-KT is further supported by an ex vivo study which showed that exposure to gemfibrozil (a known PPARα agonist) resulted in decreased 11-KT production unless supplemented with 25OH-cholesterol (Fraz et al., 2018), demonstrating that decreased cholesterol availability was the cause of the decreased steroid synthesis.
11-KT is well documented as a critical androgen for proper male reproduction in teleost fish and has well-documented involvement in spermatogenesis and spermiation. The essentiality of 11-KT for spermatogenesis has been documented in zebrafish knock-out studies with rescue (Zhang et al., 2020) which showed that zebrafish with cyp11c1 knockout have reduced 11-KT levels, smaller genitalia, inability naturally mate, defective Leydig and Sertoli cells, and insufficient spermatogenesis. The treatment of100 nM 11-KA (which is converted to 11-KT in vivo) for 4 hours per day for 10 days corrected these effects, demonstrating that insufficient 11-KT levels was the cause of arrested spermatogenesis.
Successful oocyte fertilization and production of viable offspring is dependent on spermatogenesis and the production of sufficient quality and quantity of sperm. Essentiality is strongly supported by gene modification studies, such knock-out studies targeting genes associated with spermatogenesis and meiotic division as well as exposure studies with known endocrine disruptors (e.g., DEHP, EE2). Multiple studies with zebrafish have shown that knockouts targeting genes associated with spermatogenesis (e.g., Tdrd12, AR) and meiotic division (e.g., E2f5, Mettl3, mlh1) resulted in interference with spermatogenesis (i.e., delayed or arrested progression, apoptosis, and decrease in sperm density, quality and/or motility) and male zebrafish that were either infertile or exhibited decreased fertilization rates when mated with WT females (Dai et al., 2017; Leal et al, 2008; Tang et al., 2018; Xia et al., 2018; Xie et al., 2020).
By definition, there must be viable offspring to maintain a population. However, there are other vital rates that are essential here as well, such as survival to reproductive age.

Weight of evidence:
The weight of evidence for each of the KERs within this AOP are ranked moderate to high. Each of the KERs is biologically plausible, with the highest ratings for the intermediate KERs (Decreased, cholesterol leading to Decreased, 11-KT and Decreased, 11-KT leading to Impaired, Spermatogenesis). The relationship between the MIE and the first key event is considered moderate for biological plausibility due to challenges in directly measuring the PPARα activation in in vivo studies. Whereas the links to the individual adverse outcome (Decreased, viable offspring) and the population level adverse outcome are considered moderate for biological plausibility due to the other factors that can influence each of these outcomes. There is substantial experimental evidence in fish to support this AOP, however, few studies measured multiple sequential key events and the final link to decreased population growth rate is based on biological plausibility and population modeling. Overall weight of evidence is moderate.
Biological Plausibility
This AOP is considered highly plausible, based on the evaluation of available evidence for the mechanistic (structural or functional) relationships between upstream and downstream KEs that are consistent with established biological knowledge. There is a broad understanding of lipid metabolism pathways and supporting in vivo and in vitro experimental data on the role of PPARα in lipid metabolism. PPARα is conserved across vertebrates and has been documented in multiple fish species, therefore biological plausibility is considered moderate for activation of PPARα leading to decreased cholesterol. The next two KERs are considered highly plausible. The process of steroid hormone biosynthesis is well understood, and cholesterol is the precursor for all steroid hormones including testosterone and 11-ketotestosterone (Norris and Carr, 2020). Similarly, the 11-ketotestosterone is well documented as necessary for spermatogenesis and sperm production (Amer et al., 2001; Borg, 1994; Geraudie et al., 2010). Because there are multiple factors required to produce viable offspring, biological plausibility is considered moderate for the process of impaired spermatogenesis leading to decreased viable offspring. The link from the individual level adverse outcome (decreased viable offspring) to the population level adverse outcome (decrease in population growth rate) is also influenced by multiple factors.
Empirical Support
There is substantial experimental evidence to support this AOP. Experimental results from a variety of fish studies with prototypical stressors demonstrate concordance and consistency throughout the AOP. However, there were few studies that measured multiple sequential KEs and limited concentration or dose-response data and temporal measurements across diversity of taxa. Due to these limitations, response-response relationships for a quantitative understanding of this AOP could not be evaluated. Concordance of empirical support across the AOP is summarized in Attachment A.
There are multiple studies in fish that demonstrate exposure to known PPARα agonists (considered prototypical stressors or model chemicals) resulted in decreased total cholesterol. These studies include experimental exposure of seven different fish species [fathead minnow (Runnalls et al., 2007), grass carp (Du et al., 2008; Guo et al., 2015), Nile tilapia (Ning et al., 2017), rainbow trout (Prindiville et al., 2011), medaka (Lee et al., 2019), zebrafish (AL-Habsi et al., 2016; Velasco-Santamaria et al., 2011; Fraz et al., 2018), turbot (Urbatzka et al., 2015)] to several different fibrates (clofibrate, clofibric acid, gemfibrozil, fenofibrate, WY-14643). Temporal and dose concordance was demonstrated in one study ( Velasco-Santamaría et al., 2011); however, there is insufficient empirical evidence for development of a quantitative relationship between the KEs.
While the following KER (decreased cholesterol leading to decreased 11-KT) has strong biological plausibility, there are relatively few fish experimental exposure studies that measured both cholesterol and 11-KT. Two exposure studies that measured both KEs showed dose and temporal concordance (Lee et al., 2019; Velasco-Santamaria et al., 2011), and the third study provided strong evidence essentiality of cholesterol for the production of 11-KT (Fraz et al., 2018).
There is substantial empirical evidence showing spermatogenesis in numerous fish species is dependent on 11-KT, with several studies demonstrating temporal and dose concordance for this relationship. These studies include testing of both higher 11-KT (treatments with 11-KT or increased production) and decreased 11-KT. For example, increased 11-KT has been related to measures of successful spermatogenesis such as greater number of spermatids (Agulleiro et al., 2007; Selvaraj et al., 2013), more advanced testicular stages (Cavaco et al., 1998, 2001), and more differentiated and later type spermatogonia (Melo et al., 2015; Miura et al., 1991). Whereas, decreased 11-KT in fish has been associated with negative impacts or delays in spermatogenesis including decreased number of spermatocytes, spermatids, and/or spermatozoa (Agbohessi et al., 2015; Chen et al., 2017; de Waal et al., 2009; Liu et al., 2018; Pereira et al., 2015; Sales et al., 2020; Xia et al,. 2018). Melo et al. (2015) is one example of studies that demonstrated temporal concordance; in this study exposure to adrenosterone (ketoandrostenedione; which is converted to 11-KT in vivo) caused an increase in 11-KT levels at 7 and 14 d, with Type A differentiated spermatogonial numbers also increased 14 d after treatment.
There is substantial empirical evidence demonstrating that impaired spermatogenesis results in decreased oocyte fertilization and a reduction in viable offspring. Much of the cited literature is from fish exposed to prototypical stressors (endocrine disruptors), with several studies demonstrating dose and temporal concordance. In addition to the gene modification studies previously described for essentiality, exposure studies with endocrine disruptors [e.g., di(2-ethylhexyl) phthalate (DEHP), 17α-ethinylestradiol (EE2), nonylphenol] provide evidence of concordance and consistency of this KER. These include studies with zebrafish, Nile tilapia, Japanese medaka, and marine medaka (Corradetti et al., 2013; Hill & Janz, 2003; Kang et al., 2002, Nash et al., 2004; Seki et al., 2002). Several studies provide evidence of dose-response concordance such as a concentration dependent effect on both spermatogenesis and fertilization rate of when male fish exposed to DEHP are mated with wild-type females (Ma et al., 2018; Uren-Webster et al., 2010; Ye et al., 2014).
Direct empirical evidence on population size decreases associated with decreased viable offspring is very limited. There are no empirical data suitable for evaluating the dose-response, temporal, or incidence concordance between these two adverse outcomes. This relationship is based on biological plausibility and population modeling (e.g., Miller & Ankley, 2004; Miller et al., 2020).
Uncertainties, inconsistencies, and data gaps
- There were no notable inconsistencies in the literature that was reviewed for development of this AOP. However, there are several areas of uncertainty. These include:
- It is challenging to directly measure PPARα agonism in fish in vivo studies. Therefore, we relied on fish exposure studies with pharmaceuticals designed to activate PPARα in humans. However, there is uncertainty of whether all fibrates shown effective in humans are PPARα agonists in fish. This AOP was developed on the assumption that these pharmaceutical also activate PPARα in fish, which is supported by a cross-species comparison in vitro and susceptibility evaluation based on gene sequences support similarity in responses across vertebrates.
- 11-KT levels can be highly variable between fish species and have seasonal fluctuations within a species (with highest levels at spawning).
- For the relationship between 11-KT and spermatogenesis, a few studies documented a significant change in one without a significant change in the other, highlighting the complexity of this relationship.
- Both of the adverse outcomes (Decreased, viable offspring and Decrease, population growth rate) are influenced by multiple factors. The key events in this AOP are just one potential path to these outcomes. In addition, PPARα agonism could result in other toxicity pathways, such as decreased juvenile growth, which were not included in the development of this AOP.
- Finally, few studies measured multiple sequential key events; thus evidence had to be compiled KER by KER to support this AOP.

Known modulating factors:
No known modulating factors have been identified or investigated.

Quantitative considerations:
At this time available data are insufficient to develop a quantitative AOP linking PPARα agonism with decreased viable offspring or decreased population growth rate.

Potential applications:
- The present AOP can inform a tiered testing approach for PPARα agonists (including some PFAS) based on in vitro screening results (e.g., Houck et al., 2021) and targeted in vivo testing (illustrated by Villeneuve et al., 2023).
- The present AOP can inform the development of microphysiological or computational systems models to evaluated probable effects on reproduction.
- The present AOP can aid in prediction of potential effects when PPAR agonists are measured in environmental samples and interpretation (along with selection of additional endpoints to measure) when PPAR activity is detected with effects-based environmental monitoring (e.g., Blackwell et al., 2019).

References:
Agbohessi, P.T., Imorou Toko I., Ouédraogo, A., Jauniaux, T., Mandiki, S.N., & Kestemont, P. (2015). Assessment of the health status of wild fish inhabiting a cotton basin heavily impacted by pesticides in Benin (West Africa). Science of the Total Environment, 506-507, 567-584. https://doi.org/10.1016/j.scitotenv.2014.11.047
Agulleiro, M.J., Scott, A.P., Duncan, N., Mylonas, C.C., & Cerdà, J. (2007). Treatment of GnRHa-implanted Senegalese sole (Solea senegalensis) with 11-ketoandrostenedione stimulates spermatogenesis and increases sperm motility. Comparative Biochemistry and Physiology Part A: Molecular and Integrative Physiology, 147(4), 885-92. https://doi.org/10.1016/j.cbpa.2007.02.008
Al-Habsi, A.A., A. Massarsky, T.W. Moon (2016) “Exposure to gemfibrozil and atorvastatin affects cholesterol metabolism and steroid production in zebrafish (Danio rerio)”, Comparative Biochemistry and Physiology, Part B, Vol. 199, Elsevier, pp. 87-96. http://dx.doi.org/10.1016/j.cbpb.2015.11.009
Amer, M.A., Miura, T., Miura, C., & Yamauchi, K. (2001). Involvement of Sex Steroid Hormones in the Early Stages of Spermatogenesis in Japanese Huchen (Hucho perryi ). Biology of Reproduction, 65(4), 1057–1066. https://doi.org/10.1095/biolreprod65.4.1057
Blackwell, B. R., Ankley, G. T., Bradley, P. M., Houck, K. A., Makarov, S. S., Medvedev, A. V., Swintek, J., & Villeneuve, D. L. (2019). Potential Toxicity of Complex Mixtures in Surface Waters from a Nationwide Survey of United States Streams: Identifying in Vitro Bioactivities and Causative Chemicals. Environmental science & technology, 53(2), 973–983. https://doi.org/10.1021/acs.est.8b05304
Borg, B. (1994). Androgens in teleost fishes. Comparative Biochemistry and Physiology Part C: Pharmacology, Toxicology, and Endocrinology, 109(3), 219-245. https://doi.org/10.1016/0742-8413(94)00063-G
Cavaco, J.E.B., Bogerd, J., Goos, H., & Schulz, R.W. (2001). Testosterone inhibits 11-ketotestosterone-induced spermatogenesis in African catfish (Clarias gariepinus). Biology of Reproduction, 65(6), 1807-1812. https://doi.org/10.1095/biolreprod65.6.1807
Cavaco, J.E.B., Vilrokx, C., Trudeau, V.L., Schulz, R.W., & Goos, H.J.T. (1998). Sex steroids and the initiation of puberty in male African catfish, Clarias gariepinus. American Journal of Physiology, 275(6), 1793-1802. https://doi.org/10.1152/ajpregu.1998.275.6.R1793
Chen, J., Jiang, D., Tan, D., Fan, Z., Wei, Y., Li, M., & Wang, D. (2017). Heterozygous mutation of eEF1A1b resulted in spermatogenesis arrest and infertility in male tilapia, Oreochromis niloticus. Scientific Reports, 7, 43733. https://doi.org/10.1038/srep43733
Corradetti, B., Stronati, A., Tosti, L., Manicardi, G., Carnevali, O., & Bizzaro, D. (2013). Bis-(2-ethylexhyl) phthalate impairs spermatogenesis in zebrafish (Danio rerio). Reproductive biology, 13(3), 195–202. https://doi.org/10.1016/j.repbio.2013.07.003
Dai, X., Shu, Y., Lou, Q., Tian, Q., Zhai, G., Song, J., Lu, S., Yu, H., He, J., & Yin, Z. (2017). Tdrd12 Is Essential for Germ Cell Development and Maintenance in Zebrafish. International journal of molecular sciences, 18(6), 1127. https://doi.org/10.3390/ijms18061127 de Waal, P.P., Leal, M.C., García-López, A., Liarte, S., de Jonge, H., Hinfray, N., Brion, F., Schulz, R.W., & Bogerd, J. (2009). Oestrogen-induced androgen insufficiency results in a reduction of proliferation and differentiation of spermatogonia in the zebrafish testis. Journal of Endocrinology, 202(2), 287-97. https://doi.org/10.1677/JOE-09-0050
Du, Z. et al. (2008) “Hypolipidaemic effects of fenofibrate and fasting in the herbivorous grass carp (Ctenopharyngodon Idella) fed a high-fat diet”, British Journal of Nutrition, Vol. 100, Cambridge University Press, pp. 1200-1212. doi:10.1017/S0007114508986840
Fraz, S., A.H. Lee, J.Y. Wilson (2018) “Gemfibrozil and carbamazepine decrease steroid production in zebrafish testes (Danio rerio)”, Aquatic Toxicology, Vol. 198, Elsevier, pp. 1-9. https://doi.org/10.1016/j.aquatox.2018.02.006
Geraudie, P., Gerbron, M., & Minier, C. (2010). Seasonal variations and alterations of sex steroid levels during the reproductive cycle of male roach (Rutilus rutilus). Marine Environmental Research, 69(S1), S53-S55. https://doi.org/10.1016/j.marenvres.2009.11.008
Guo, X. et al. (2015) “Effects of lipid-lowering pharmaceutical clofibrate on lipid and lipoprotein metabolism of grass carp (Ctenopharyngodon idella Val.) fed with the high non-protein energy diets”, Fish Physiology and Biochemistry, Vol. 41, Springer, pp. 331-343. doi: 10.1007/s10695-014-9986-8
Hill, R. L., Jr, & Janz, D. M. (2003). Developmental estrogenic exposure in zebrafish (Danio rerio): I. Effects on sex ratio and breeding success. Aquatic toxicology (Amsterdam, Netherlands), 63(4), 417–429. https://doi.org/10.1016/s0166-445x(02)00207-2
Houck, K. A., Patlewicz, G., Richard, A. M., Williams, A. J., Shobair, M. A., Smeltz, M., Clifton, M. S., Wetmore, B., Medvedev, A., & Makarov, S. (2021). Bioactivity profiling of per- and polyfluoroalkyl substances (PFAS) identifies potential toxicity pathways related to molecular structure. Toxicology, 457, 152789. https://doi.org/10.1016/j.tox.2021.152789
Kang, I. J., Yokota, H., Oshima, Y., Tsuruda, Y., Yamaguchi, T., Maeda, M., Imada, N., Tadokoro, H., & Honjo, T. (2002). Effect of 17beta-estradiol on the reproduction of Japanese medaka (Oryzias latipes). Chemosphere, 47(1), 71–80. https://doi.org/10.1016/s0045-6535(01)00205-3
Leal, M. C., Feitsma, H., Cuppen, E., França, L. R., & Schulz, R. W. (2008). Completion of meiosis in male zebrafish (Danio rerio) despite lack of DNA mismatch repair gene mlh1. Cell and tissue research, 332(1), 133–139. https://doi.org/10.1007/s00441-007-0550-z
Lee, G. et al. (2019) Effects of gemfibrozil on sex hormones and reproduction related performances of Oryzias latipes following long-term (155 d) and short-term (21 d) exposure, Ecotoxicology and Environmental Safety, Vol. 173, Elsevier, pp. 174-181. https://doi.org/10.1016/j.ecoenv.2019.02.015
Liu, Z.H., Chen, Q.L., Chen, Q., Li, F., & Li, Y.W. (2018). Diethylstilbestrol arrested spermatogenesis and somatic growth in the juveniles of yellow catfish (Pelteobagrus fulvidraco), a fish with sexual dimorphic growth. Fish Physiology and Biochemistry, 44(3), 789-803. https://doi.org/10.1007/s10695-018-0469-1
Ma, Yan-Bo, Jia, Pan-Pan, Junaid, Muhammad, Yang, Li, Lu, Chun-Jiao, & Pei, De-Sheng. (2018). Reproductive effects linked to DNA methylation in male zebrafish chronically exposed to environmentally relevant concentrations of di-(2-ethylhexyl) phthalate. Environmental Pollution (1987), 237, 1050-1061.
Melo, M.C., van Dijk, P., Andersson, E., Nilsen, T.O., Fjelldal, P.G., Male, R., Nijenhuis, W., Bogerd, J., de França, L.R., Taranger, G.L., & Schulz R.W. (2015). Androgens directly stimulate spermatogonial differentiation in juvenile Atlantic salmon (Salmo sala). General and Comparative Endocrinology, 211, 52-61. https://doi.org/10.1016/j.ygcen.2014.11.015.
Miller, D. H., & Ankley, G. T. (2004). Modeling impacts on populations: fathead minnow (Pimephales promelas) exposure to the endocrine disruptor 17beta-trenbolone as a case study. Ecotoxicology and environmental safety, 59(1), 1–9. https://doi.org/10.1016/j.ecoenv.2004.05.005
Miller, D. H., Clark, B. W., & Nacci, D. E. (2020). A multidimensional density dependent matrix population model for assessing risk of stressors to fish populations. Ecotoxicology and environmental safety, 201, 110786. https://doi.org/10.1016/j.ecoenv.2020.110786
Miura, T., Yamauchi, K., Takahashi, H., & Nagahama, Y. (1991). Hormonal induction of all stages of spermatogenesis in vitro in the male Japanese eel (Anguilla japonica). Proceedings of the National Academy of Sciences of the United States of America, 88(13), 5774–5778. https://doi.org/10.1073/pnas.88.13.5774
Ning, L. et al. (2017) “Nutritional background changes the hypolipidemic effects of fenofibrate in Nile tilapia (Oreochromis niloticus)”, Scientific Reports, Vol. 7(41706), Nature. https://doi.org/10.1038/srep41706
Norris, D. & Carr, J. A. 2020. Vertebrate Endocrinology, 6th Edition. Academic Press. Cambridge, MA, USA, 656 pp. ISBN: 9780128200933
Pereira, T.S., Boscolo, C.N., Silva, D.G., Batlouni, S.R., Schlenk, D., & Almeida, E.A. (2015). Anti-androgenic activities of diuron and its metabolites in male Nile tilapia (Oreochromis niloticus). Aquatic Toxicology, 164, 10-15. https://doi.org/10.1016/j.aquatox.2015.04.013
Prindiville, J.S. et al. (2011). The fibrate drug gemfibrozil disrupts lipoprotein metabolism in rainbow trout. Toxicology and Applied Pharmacology, Vol. 251, Elsevier, pp. 201-238. doi:10.1016/j.taap.2010.12.013
Runnalls, T.J., Hala, D.N., & Sumpter, J.P. (2007). Preliminary studies into the effects of the human pharmaceutical Clofibric acid on sperm parameters in adult Fathead minnow. Aquatic Toxicology, 84(1), 111-118. https://doi.org/10.1016/j.aquatox.2007.06.005
Sales, C.F., Barbosa Pinheiro, A.P., Ribeiro, Y.M., Weber, A.A., Paes-Leme, F.O., Luz, R.K., Bazzoli, N., Rizzo, E., & Melo, R.M.C. (2020). Effects of starvation and refeeding cycles on spermatogenesis and sex steroids in the Nile tilapia Oreochromis niloticus. Molecular and Cellular Endocrinology, 500, 110643. https://doi.org/10.1016/j.mce.2019.110643
Seki, M., Yokota, H., Matsubara, H., Tsuruda, Y., Maeda, M., Tadokoro, H., & Kobayashi, K. (2002). Effect of ethinylestradiol on the reproduction and induction of vitellogenin and testis-ova in medaka (Oryzias latipes). Environmental toxicology and chemistry, 21(8), 1692–1698.
Selvaraj, S., Ohga, H., Nyuji, M., Kitano, H., Nagano, N., Yamaguchi, A., & Matsuyama, M. (2013). Subcutaneous administration of Kiss1 pentadecapeptide accelerates spermatogenesis in prepubertal male chub mackerel (Scomber japonicus). Comparative Biochemistry and Physiology Part A: Molecular and Integrative Physiology, 166(2), 228-36. https://doi.org/10.1016/j.cbpa.2013.06.007
Tang, H., Chen, Y., Wang, L., Yin, Y., Li, G., Guo, Y., Liu, Y., Lin, H., Cheng, C.H.K., & Liu, X. (2018). Fertility impairment with defective spermatogenesis and steroidogenesis in male zebrafish lacking androgen receptor. Biology of Reproduction, 98(2), 227-238. https://doi.org/10.1093/biolre/iox165
Urbatzka, R., Galante-Oliveira, S., Rocha, E., Lobo-da-Cunha, A., Castro, L. F., & Cunha, I. (2015). Effects of the PPARα agonist WY-14,643 on plasma lipids, enzymatic activities and mRNA expression of lipid metabolism genes in a marine flatfish, Scophthalmus maximus. Aquatic toxicology (Amsterdam, Netherlands), 164, 155–162. https://doi.org/10.1016/j.aquatox.2015.05.004
Uren-Webster, Tamsyn M, Lewis, Ceri, Filby, Amy L, Paull, Gregory C, & Santos, Eduarda M. (2010). Mechanisms of toxicity of di(2-ethylhexyl) phthalate on the reproductive health of male zebrafish. Aquatic Toxicology, 99(3), 360-369.
Vandermeer, J.H. & Goldberg, D.E. (2013). Population ecology: first principles. Princeton University Press, Princeton, NJ USA.
Velasco-Santamaría, Y.M., Korsgaard, B., Madsen, S.S., & Bjerregaard, P. (2011). Bezafibrate, a lipid-lowering pharmaceutical, as a potential endocrine disruptor in male zebrafish (Danio rerio). Aquatic Toxicology, 105(1-2), 107-118. https://doi.org/10.1016/j.aquatox.2011.05.018
Villeneuve, D. L., Blackwell, B. R., Cavallin, J. E., Collins, J., Hoang, J. X., Hofer, R. N., Houck, K. A., Jensen, K. M., Kahl, M. D., Kutsi, R. N., Opseth, A. S., Santana Rodriguez, K. J., Schaupp, C., Stacy, E. H., & Ankley, G. T. (2023). Verification of In Vivo Estrogenic Activity for Four Per- and Polyfluoroalkyl Substances (PFAS) Identified as Estrogen Receptor Agonists via New Approach Methodologies. Environmental science & technology, 57(9), 3794–3803. https://doi.org/10.1021/acs.est.2c09315
Xia, H., Zhong, C., Wu, X., Chen, J., Tao, B., Xia, X., Shi, M., Zhu, Z., Trudeau, V. L., & Hu, W. (2018). Mettl3 mutation disrupts gamete maturation and reduced fertility in zebrafish. Genetics, 208(2), 729-743. doi: 10.1534/genetics.117.300574
Xie, H., Kang, Y., Wang, S., Zheng, P., Chen, Z., Roy, S., & Zhao, C. (2020). E2f5 is a versatile transcriptional activator required for spermatogenesis and multiciliated cell differentiation in zebrafish. PLoS genetics, 16(3), e1008655. https://doi.org/10.1371/journal.pgen.1008655
Ye, Ting, Kang, Mei, Huang, Qiansheng, Fang, Chao, Chen, Yajie, Shen, Heqing, & Dong, Sijun. (2014). Exposure to DEHP and MEHP from hatching to adulthood causes reproductive dysfunction and endocrine disruption in marine medaka (Oryzias melastigma). Aquatic Toxicology, 146, 115-126.
Zhang, Q., Ye, D., Wang, H., Wang, Y., Hu, W., Sun, Y. (2020). Zebrafish cyp11c1 Knockout Reveals the Roles of 11-ketotestosterone and Cortisol in Sexual Development and Reproduction. Endocrinology, 161(6). https://doi.org/10.1210/endocr/bqaa048